Reaction: ATP + Coenzyme A + Propanoate <-> Diphosphate + AMP + Propanoyl-CoA (SABIO-RK)

Bos taurus: propionate---CoA ligase (EC 6.2.1.17). Source: Regulation of volatile fatty acid uptake by mitochondrial acyl CoA synthetases of bovine liver (PMID 7341659).
  - ATP + Propanoate + Coenzyme A => AMP + Diphosphate + Propanoyl-CoA; tissue liver; rate law Michaelis-Menten; pH 8.6, 37 °C; Km(Propanoate) 0.00128 to 0.0013 M, concentration(Propanoate) 0 to 0.04 M
  - Coenzyme A + Propanoate + ATP => Propanoyl-CoA + AMP + Diphosphate; tissue liver; rate law Michaelis-Menten; pH 8.6, 37 °C; concentration(ATP) 0 to 0.02 M, Km(ATP) 0.000951 to 0.001333 M
  - Propanoate + ATP + Coenzyme A => Diphosphate + AMP + Propanoyl-CoA; tissue liver; rate law Michaelis-Menten; pH 8.6, 37 °C; concentration(Coenzyme A) 0 to 0.0016 M, Km(Coenzyme A) 0.0006 to 0.00063 M
Homo sapiens: acetate---CoA ligase (EC 6.2.1.1). Source: Characterization of the CoA ligases of human liver mitochondria catalyzing the activation of short- and medium-chain fatty acids and xenobiotic carboxylic acids (PMID 10434065).
  - ATP + Coenzyme A + Propanoate => Propanoyl-CoA + AMP + Diphosphate; tissue liver; pH 8, 30 °C; concentration(ATP) 0.003 M, concentration(Coenzyme A) 0.00025 M, Km(Propanoate) 0.000285 M, Vmax 3.167e-06 mol s^-1 g^-1
Metallosphaera sedula: 3-hydroxypropionyl-CoA synthase (EC 6.2.1.36), Msed_1456 (A4YGR1). Source: 3-Hydroxypropionyl-coenzyme A synthetase from Metallosphaera sedula, an enzyme involved in autotrophic CO2 fixation (PMID 18165310).
  - Propanoate + Coenzyme A + ATP => Propanoyl-CoA + AMP + Diphosphate; 45 °C; concentration(Coenzyme A) 0.0001 to 0.0005 M, concentration(unknown compound) 0.008 to 0.022 mg/ml, concentration(ATP) 0.003 M, kcat/Km(Propanoate) 4.7e+04 ± 2000 M^-1 s^-1, Km(Propanoate) 0.00012 ± 2e-05 M, kcat 5.6 ± 0.2 s^-1
Methanothermobacter thermautotrophicus: acetate---CoA ligase (EC 6.2.1.1). Source: Characterization of the Acyl Substrate Binding Pocket of Acetyl-CoA Synthetase (PMID 16981708).
  - Propanoate + ATP + Coenzyme A => Propanoyl-CoA + AMP + Diphosphate; rate law Michaelis-Menten; recombinant; pH 7.5, 65 °C; kcat 46.3 ± 0.7 s^-1, Km(Propanoate) 0.0365 ± 0.0019 M, kcat/Km(Propanoate) 1300 ± 40 M^-1 s^-1, concentration(Propanoate) 0.0073 to 0.365 M
  - ATP + Coenzyme A + Propanoate => Diphosphate + Propanoyl-CoA + AMP
  - Propanoate + Coenzyme A + ATP => Diphosphate + Propanoyl-CoA + AMP
  - Propanoate + Coenzyme A + ATP => AMP + Propanoyl-CoA + Diphosphate
  - ATP + Coenzyme A + Propanoate => Propanoyl-CoA + AMP + Diphosphate
  - Coenzyme A + Propanoate + ATP => Diphosphate + Propanoyl-CoA + AMP
  - Propanoate + ATP + Coenzyme A => AMP + Diphosphate + Propanoyl-CoA
Ralstonia solanacearum: propionate---CoA ligase (EC 6.2.1.17), prpE (Q8XZ86). Source: Propionyl-coenzyme A synthetases of Ralstonia solanacearum and Salmonella choleraesuis display atypical kinetics (PMID 14706841).
  - Coenzyme A + ATP + Propanoate => Propanoyl-CoA + AMP + Diphosphate; rate law Hill Cooperativity; recombinant; pH 8, 37 °C; concentration(Coenzyme A) 0.0025 M, kcat/Km(Propanoate) 6800 M^-1 s^-1, concentration(Propanoate) 0 to 0.002 M, concentration(ATP) 0.005 M, kcat 1.8 ± 0.02 s^-1, Hill coefficient(Propanoate) 1.38, S_half(Propanoate) 0.00026 ± 2e-05 M
  - Propanoate + ATP + Coenzyme A => Diphosphate + AMP + Propanoyl-CoA; rate law Substrate inhibition; recombinant; pH 8, 37 °C; concentration(Propanoate) 0.002 to 0.01 M, kcat/Km(ATP) 2300 M^-1 s^-1, Km(ATP) 0.00065 ± 4e-05 M, concentration(Coenzyme A) 0.0025 M, kcat 1.5 ± 0.04 s^-1, concentration(ATP) 0 to 0.1 M
  - Propanoate + Coenzyme A + ATP => Diphosphate + Propanoyl-CoA + AMP; rate law Substrate inhibition; recombinant; pH 8, 37 °C; kcat/Km(Coenzyme A) 3500 M^-1 s^-1, concentration(Propanoate) 0.002 to 0.01 M, concentration(ATP) 0.005 M, kcat 2.4 ± 0.18 s^-1, concentration(Coenzyme A) 0 to 0.1 M, Km(Coenzyme A) 0.00069 ± 5e-05 M
Rattus norvegicus: propionate---CoA ligase (EC 6.2.1.17). Source: Inhibition of hepatic propionyl-CoA synthetase activity by organic acids. Reversal of propionate inhibition of pyruvate metabolism (PMID 2009071).
  - Propanoate + ATP + Coenzyme A => AMP + Propanoyl-CoA + Diphosphate; tissue liver; inhibited by Octanoate; rate law Competitive inhibition; pH 8, 37 °C; concentration(Propanoate) 0.0005 to 0.005 M, concentration(Coenzyme A) 0.0012 M, concentration(Octanoate) 0 to 0.0002 M, concentration(ATP) 0.003 M, Km(Propanoate) 0.0049 ± 0.003 M, concentration(unknown compound) 0.5 mg/ml, Vmax 2.75e-07 ± 1.05e-07 mol s^-1 g^-1, Ki(Octanoate) 5.8e-05 ± 2.4e-05 M
  - Coenzyme A + ATP + Propanoate => AMP + Diphosphate + Propanoyl-CoA; tissue liver; inhibited by p-Nitrobenzoate; rate law Competitive inhibition; pH 8, 37 °C; concentration(Propanoate) 0.0005 to 0.005 M, concentration(unknown compound) 0.5 mg/ml, Ki(p-Nitrobenzoate) 0.0047 ± 0.0001 M, Km(Propanoate) 0.0049 ± 0.003 M, concentration(ATP) 0.003 M, Vmax 2.75e-07 ± 1.05e-07 mol s^-1 g^-1, concentration(p-Nitrobenzoate) 0 to 0.008 M, concentration(Coenzyme A) 0.0012 M
  - Coenzyme A + Propanoate + ATP => AMP + Diphosphate + Propanoyl-CoA; tissue liver; inhibited by Salicylate; rate law Competitive inhibition; pH 8, 37 °C; concentration(Coenzyme A) 0.0012 M, Vmax 2.75e-07 ± 1.05e-07 mol s^-1 g^-1, Ki(Salicylate) 0.0015 ± 0.0006 M, concentration(Salicylate) 0 to 0.006 M, Km(Propanoate) 0.0049 ± 0.003 M, concentration(Propanoate) 0.0005 to 0.005 M, concentration(unknown compound) 0.5 mg/ml, concentration(ATP) 0.003 M
  - ATP + Coenzyme A + Propanoate => Propanoyl-CoA + Diphosphate + AMP; tissue liver; inhibited by Butanoate; rate law Competitive inhibition; pH 8, 37 °C; concentration(Coenzyme A) 0.0012 M, concentration(Butanoate) 0 to 0.006 M, Vmax 2.75e-07 ± 1.05e-07 mol s^-1 g^-1, concentration(unknown compound) 0.5 mg/ml, Ki(Butanoate) 0.00091 ± 0.00052 M, Km(Propanoate) 0.0049 ± 0.003 M, concentration(Propanoate) 0.0005 to 0.005 M, concentration(ATP) 0.003 M
Saccharomyces cerevisiae: acetate---CoA ligase (EC 6.2.1.1), ACS1 (Q01574), ACS2 (P52910). Source: Substrate specificity of acetyl coenzyme A synthetase (PMID 2884217).
  - ATP + Coenzyme A + Propanoate => Diphosphate + AMP + Propanoyl-CoA; rate law Michaelis-Menten; pH 7.2, 22 °C; concentration(Propanoate) 0.0001 to 0.1 M, Km(Propanoate) 0.0083 M, concentration(ATP) 0.005 M, concentration(Coenzyme A) 0.0006 M, Vmax 5e-06 katal l^-1
Salmonella enterica: acetate---CoA ligase (EC 6.2.1.1), acs (Q8ZKF6). Source: Biochemical and crystallographic analysis of substrate binding and conformational changes in acetyl-CoA synthetase (PMID 17497934).
  - Propanoate + Coenzyme A + ATP => Diphosphate + AMP + Propanoyl-CoA; recombinant; 37 °C; Km(Propanoate) 0.009413 ± 0.001709 M, concentration(Propanoate) 0.0005 to 0.005 M, concentration(ATP) 0.0025 M, kcat/Km(Propanoate) 2.7e+04 ± 5000 M^-1 s^-1, concentration(unknown compound) 5e-09 M, concentration(Coenzyme A) 0.0015 M, kcat 261 ± 20.8 s^-1
  - Propanoate + Coenzyme A + ATP => Propanoyl-CoA + Diphosphate + AMP
Salmonella enterica: propionate---CoA ligase (EC 6.2.1.17). Source: Propionyl-coenzyme A synthetases of Ralstonia solanacearum and Salmonella choleraesuis display atypical kinetics (PMID 14706841).
  - Propanoate + ATP + Coenzyme A => Diphosphate + Propanoyl-CoA + AMP; rate law Hill Cooperativity; recombinant; pH 7, 37 °C; concentration(ATP) 0.005 M, Hill coefficient(Propanoate) 1.25, kcat 1.2 ± 0.02 s^-1, S_half(Propanoate) 8e-05 ± 2e-06 M, concentration(Coenzyme A) 0.0025 M, kcat/Km(Propanoate) 1.5e+04 M^-1 s^-1, concentration(Propanoate) 0 to 0.002 M
  - ATP + Coenzyme A + Propanoate => Diphosphate + Propanoyl-CoA + AMP; rate law Substrate inhibition; recombinant; pH 7, 37 °C; Km(Coenzyme A) 0.0009 ± 4e-05 M, kcat 1 ± 0.02 s^-1, concentration(ATP) 0.005 M, concentration(Propanoate) 0.002 to 0.01 M, kcat/Km(Coenzyme A) 1100 M^-1 s^-1, concentration(Coenzyme A) 0 to 0.1 M
  - Coenzyme A + Propanoate + ATP => AMP + Diphosphate + Propanoyl-CoA; rate law Substrate inhibition; recombinant; pH 7, 37 °C; Km(ATP) 0.00033 ± 1e-05 M, concentration(Propanoate) 0.002 to 0.01 M, concentration(ATP) 0 to 0.1 M, concentration(Coenzyme A) 0.0025 M, kcat/Km(ATP) 3300 M^-1 s^-1, kcat 1.1 ± 0.03 s^-1